Organism: Homo sapiens
Source: miRTarBase
Content: experimentally tested microRNA to target interactions; genes are those of the organism named

Weak evidence from HITS-CLIP, PMID 19536157 (5):
- SLC7A14 (solute carrier family 7 member 14)
- THRB (thyroid hormone receptor beta)
- ZNF236 (zinc finger protein 236)
- SETBP1 (SET binding protein 1)
- OPA3 (outer mitochondrial membrane lipid metabolism regulator OPA3)

Weak evidence from HITS-CLIP, PMID 21572407 (1):
- CNTNAP5 (contactin associated protein family member 5)

Weak evidence from HITS-CLIP, PMID 23313552 (1):
PODXL

Weak evidence from HITS-CLIP, PMID 23824327 (17):
- ESR1 (estrogen receptor 1)
- XIAP (X-linked inhibitor of apoptosis)
- OCIAD2 (OCIA domain containing 2)
- SENP1 (SUMO specific peptidase 1)
- MED28 (mediator complex subunit 28)
- LRIG1 (leucine rich repeats and immunoglobulin like domains 1)
- PRR3 (proline rich 3)
- PKP1 (plakophilin 1)
- CREBBP (CREB binding lysine acetyltransferase)
- SNX9 (sorting nexin 9)
- ZNF583 (zinc finger protein 583)
- FGD4 (FYVE, RhoGEF and PH domain containing 4)
- KLHL28 (kelch like family member 28)
- PRECSIT (p53 regulated carcinoma associated Stat3 activating long intergenic non-protein coding transcript)
- PKN2 (protein kinase N2)
- SORD (sorbitol dehydrogenase)
- DLEU1 (deleted in lymphocytic leukemia 1)

Weak evidence from HITS-CLIP, PMID 27418678 (2):
- GNPTAB (N-acetylglucosamine-1-phosphate transferase subunits alpha and beta)
- ZNF551 (zinc finger protein 551)

Weak evidence from HITS-CLIP, PMID 28735896 (1):
APLN

Weak evidence from PAR-CLIP, PMID 20371350 (4):
IGFBP5, SRSF6, PHAX, ANP32E

Weak evidence from PAR-CLIP, PMID 21572407 (6):
GABRG1, NFAT5, RAB23, CEP55, PHEX, ADIPOR2

Weak evidence from PAR-CLIP, PMID 22012620 (5):
PLGRKT FADS6 H2BC5 YWHAE TRIM4

Weak evidence from PAR-CLIP, PMID 22100165 (5):
- CCDC59 (coiled-coil domain containing 59)
- ARL15 (ARF like GTPase 15)
- COL4A5 (collagen type IV alpha 5 chain)
- CEPT1 (choline/ethanolamine phosphotransferase 1)
- CXXC4 (CXXC finger protein 4)

Weak evidence from PAR-CLIP, PMID 22291592 (1):
- FITM2 (fat storage inducing transmembrane protein 2)

Weak evidence from PAR-CLIP, PMID 23446348 (3):
HOXC8, KPNA4, RYK

Weak evidence from PAR-CLIP, PMID 23592263 (12):
- CCDC6 (coiled-coil domain containing 6)
- CDKL1 (cyclin dependent kinase like 1)
- UGCG (UDP-glucose ceramide glucosyltransferase)
- NOLC1 (nucleolar and coiled-body phosphoprotein 1)
- NAA50 (N-alpha-acetyltransferase 50, NatE catalytic subunit)
- FOXK2 (forkhead box K2)
- PPP6R1 (protein phosphatase 6 regulatory subunit 1)
- LZIC (leucine zipper and CTNNBIP1 domain containing)
- MYLIP (myosin regulatory light chain interacting protein)
- RAP1GDS1 (Rap1 GTPase-GDP dissociation stimulator 1)
- KIAA1191 (KIAA1191)
- ZNF24 (zinc finger protein 24)

Weak evidence from PAR-CLIP, PMID 26701625 (2):
HDGF, ZBTB7A

Weak evidence from PAR-CLIP, PMID 27292025 (3):
RAB42, NOL10, RPS28

microRNA: hsa-miR-4797-3p
